# FBXW2
Type: protein
Organism: Homo sapiens
Identifier: Q9UKT8
Protein name: F-box/WD repeat-containing protein 2

Targets:
- FBXW2 up-regulates the activity of Cullin 1-RBX1-Skp1 (complex) by binding. PMID 31548378
- FBXW2 down-regulates the quantity of GCM1 by binding. PMID 15640526
- FBXW2 destabilizes MSX2 by binding. PMID 31548378
- FBXW2 is a component of SCF-FBW2 (complex). PMID 15640526